Organism: Porphyromonas gingivalis (strain ATCC BAA-308 / W83)

Member: Phosphomethylpyrimidine synthase, gene thiC (PG_2110), UniProt Q7MT71, EC 4.1.99.17
  5-amino-1-(5-phospho-beta-D-ribosyl)imidazole + S-adenosyl-L-methionine = 4-amino-2-methyl-5-(phosphooxymethyl)pyrimidine + CO + 5'-deoxyadenosine + formate + L-methionine + 3 H(+) [RHEA:24840]
  Cofactors: [4Fe-4S] cluster
  Evidence for the pathway: by sequence model
Member: Thiazole synthase, gene thiG (PG_2108), UniProt Q7MT73, EC 2.8.1.10
  [ThiS sulfur-carrier protein]-C-terminal-Gly-aminoethanethioate + 2-iminoacetate + 1-deoxy-D-xylulose 5-phosphate = [ThiS sulfur-carrier protein]-C-terminal Gly-Gly + 2-[(2R,5Z)-2-carboxy-4-methylthiazol-5(2H)-ylidene]ethyl phosphate + 2 H2O + H(+) [RHEA:26297]
  Location: Cytoplasm
  Evidence for the pathway: by sequence model

Pathway: thiamine diphosphate biosynthesis (cofactor biosynthesis) in Porphyromonas gingivalis (strain ATCC BAA-308 / W83).
